Signed pathway graph from BioCarta. Organism: Homo sapiens.

BCR activates or gives rise to (+) GRB2/SOS-1; CRKL; JAK2
Gleevec inhibits (-) GRB2/SOS-1; CRKL; JAK2
JAK2 activates or gives rise to (+) STAT1; STAT5
STAT5 activates or gives rise to (+) STAT5
STAT1 activates or gives rise to (+) STAT1
CRKL activates or gives rise to (+) PI3K
PI3K activates or gives rise to (+) AKT1
AKT1 activates or gives rise to (+) MYC; BCL2
MYC activates or gives rise to (+) MYC
GRB2/SOS-1 activates or gives rise to (+) HRAS
HRAS activates or gives rise to (+) RAF1; MAP3K1
MAP3K1 activates or gives rise to (+) MAP2K4
MAP2K4 activates or gives rise to (+) MAPK8
MAPK8 activates or gives rise to (+) JUN
JUN activates or gives rise to (+) JUN
RAF1 activates or gives rise to (+) MAP2K1
MAP2K1 activates or gives rise to (+) MAPK3
MAPK3 activates or gives rise to (+) FOS
FOS activates or gives rise to (+) FOS

Genes (17): AKT1, BCL2, BCR, CRKL, FOS, GRB2, HRAS, JAK2, JUN, MAP2K1, MAP2K4, MAP3K1, MAPK3, MAPK8, MYC, RAF1, STAT1

Pathway: inhibition of cellular proliferation by gleevec